A compound

## Properties
Formula: C15H22O4
Exact mass: 266.1518
Mol weight: 266.33

## Classification
Phytochemical compounds > Terpenoids > Sesquiterpenoids (C15) > Farnesenes

The compound described above: Mukaadial
KEGG compound C09702

## Cross-references
CAS: 87420-14-2
PubChem: 11892
ChEBI: 7016
KNApSAcK: C00003165
NIKKAJI: J1.139.413B
